ERRs are key transcriptional factors that regulate cellular energy metabolism
The multiple universes of estrogen-related receptor α and γ in metabolic control and related diseases. Étienne Audet-walsh, et al. Acta Pharmacol Sin. 2015 Jan;36(1):51-61. PMC4571319, Figure 1

ERRs are key transcriptional factors that regulate cellular energy metabolism. Through the control of vast transcriptional networks, the ERRs are master regulators of energy metabolism in the cell. Their target genes include several glucose transporters (SLC2A1, SLC2A2, SLC2A4, and SLC2A12, also known as GLUT1, GLUT2, GLUT4, and GLUT12, respectively), most genes in the glycolysis pathway, and several genes that encode different LDH isoforms, which indicate the ERRs are key components in cellular glucose metabolism. By regulating the levels of key gatekeepers (such as PDK4), they also control the switch between glucose and fatty acid oxidation (FAO) by the mitochondria. ERRs are also essential for mitochondrial activity by targeting most genes in the TCA cycle and the electron transport chain (ETC). Recent results indicate that they also play a role in other metabolic functions of the cell, including amino acid and nucleotide synthesis and metabolism, which remain to be fully elucidated. Several examples of the regulated genes are provided for each function, which are based on microarray and ChIP-sequencing analysis in human cell lines and mouse models.

Text mining of the figure suggests these Homo sapiens genes: SLC2A1, SLC2A2, SLC2A12, SLC2A4, LDHB, LDHA, HK2, GAPDH, ENO1, ACADM, ACO2, CS, OGDH, SDHB, UQCR10, COX7A2, COX6A1
